EC 1.1.99.18: cellobiose dehydrogenase (acceptor)

Other names: CBOR; CDH; cellobiose dehydrogenase; cellobiose dehydrogenase (quinone); cellobiose oxidase; cellobiose oxidoreductase; cellobiose-quinone oxidoreductase
Class: Oxidoreductases (EC 1.-.-.-) > Acting on the CH-OH group of donors (EC 1.1.-.-) > With other acceptors (EC 1.1.99.-)
Reaction catalysed:
- D-cellobiose + A = D-cellobiono-1,5-lactone + AH2
Rhea reactions: D-cellobiose + A = D-cellobiono-1,5-lactone + AH2 (RHEA:23484)
Comments:
- Also acts, more slowly, on cello-oligosaccharides, lactose and D-glucosyl-1,4-beta-D-mannose.
- The enzyme from the white rot fungus Phanerochaete chrysosporium is unusual in having two redoxin domains, one containing a flavin and the other a protoheme group.
- It transfers reducing equivalents from cellobiose to two types of redox acceptor: two-electron oxidants, including redox dyes, benzoquinones, and molecular oxygen, and one-electron oxidants, including semiquinone species, iron(II) complexes, and the model acceptor cytochrome c.
- 2,6-dichloroindophenol can act as acceptor in vitro.
- Formerly EC 1.1.3.25.
Cofactors recorded on its proteins: FAD (1), heme (1)

Swiss-Prot proteins (1 in 1 organisms):
- Phanerodontia chrysosporium (White-rot fungus) (Sporotrichum pruinosum): CDH-1 (Q01738)
